Ortholog: arylsulfate sulfotransferase
KEGG ortholog K01023
Symbol: assT
EC: 2.8.2.22

## Functional classification
* KEGG Orthology (KO) > Not Included in Pathway or Brite > Unclassified: metabolism > Enzymes with EC numbers
* Enzymes > 2. Transferases > 2.8  Transferring sulfur-containing groups > 2.8.2  Sulfotransferases > 2.8.2.22  aryl-sulfate sulfotransferase

## Cross-references
* GO: 0047686

## References
* Grimshaw JP et al. DsbL and DsbI form a specific dithiol oxidase system for periplasmic arylsulfate sulfotransferase in uropathogenic Escherichia coli. J Mol Biol 380:667-80 (2008) PMID:18565543
